Pathway: L-isoleucine biosynthesis
Organism: Pseudomonas fluorescens (strain SBW25)

Class: Amino-acid biosynthesis

Sub-pathway: L-isoleucine from 2-oxobutanoate
Step 2 of 4: Ketol-acid reductoisomerase (NADP(+)), gene ilvC (PFLU_5218), UniProt C3K225, EC 1.1.1.86
  (2R)-2,3-dihydroxy-3-methylbutanoate + NADP(+) = (2S)-2-acetolactate + NADPH + H(+) [RHEA:22068]
  (2R,3R)-2,3-dihydroxy-3-methylpentanoate + NADP(+) = (S)-2-ethyl-2-hydroxy-3-oxobutanoate + NADPH + H(+) [RHEA:13493]
  Cofactors: Mg(2+)
  Function: Involved in the biosynthesis of branched-chain amino acids (BCAA). Catalyzes an alkyl-migration followed by a ketol-acid reduction of (S)-2-acetolactate (S2AL) to yield (R)-2,3-dihydroxy-isovalerate. In the isomerase reaction, S2AL is rearranged via a Mg-dependent methyl migration to produce 3-hydroxy-3-methyl-2-ketobutyrate (HMKB). In the reductase reaction, this 2-ketoacid undergoes a metal-dependent reduction by NADPH to yield (R)-2,3-dihydroxy-isovalerate.
  Evidence for the pathway: by sequence model
Step 3 of 4: Dihydroxy-acid dehydratase, gene ilvD (PFLU_5797), UniProt C3K3P0, EC 4.2.1.9
  (2R)-2,3-dihydroxy-3-methylbutanoate => 3-methyl-2-oxobutanoate + H2O [RHEA:24809]
  (2R,3R)-2,3-dihydroxy-3-methylpentanoate => (S)-3-methyl-2-oxopentanoate + H2O [RHEA:27694]
  Cofactors: [2Fe-2S] cluster, Mg(2+)
  Evidence for the pathway: by sequence model
